Target: GNB2
Organism: Homo sapiens
Identifier: P62879
Protein name: Guanine nucleotide-binding protein G(I)/G(S)/G(T) subunit beta-2

Regulation collected from pathway and interaction resources:
1. GRM1 (Metabotropic glutamate receptor 1) activates GNB2 [CA1; PMID 12351712, 1320017, 1656524, 1847995]
2. F2RL1 (Proteinase-activated receptor 2) activates GNB2 [CA1; PMID 7937743, 8615752, 9349532]
3. GNGT2 (Guanine nucleotide-binding protein G(I)/G(S)/G(O) subunit gamma-T2) activates GNB2 [Cui2007, Lit-BM-17, Wang; PMID 19168127, 19376773, 8636150]
4. PTAFR (Platelet-activating factor receptor) activates GNB2 [CA1; PMID 1311408, 7797472, 8858930]
5. BDKRB1 (B1 bradykinin receptor) activates GNB2 [CA1; PMID 11713280, 1645526]
6. CHRM1 (Muscarinic acetylcholine receptor M1) activates GNB2 [CA1; PMID 14976183, 8196770]
7. CHRM2 (Muscarinic acetylcholine receptor M2) activates GNB2 [CA1; PMID 3037705, 8786435]
8. CNR1 (Cannabinoid receptor 1) activates GNB2 [CA1; PMID 15082510, 2165569]
9. GRM7 (Metabotropic glutamate receptor 7) activates GNB2 [CA1; PMID 10488094, 11395497]
10. MAP3K3 (Mitogen-activated protein kinase kinase kinase 3) acts on GNB2 [PhosphoPoint, SPIKE; PMID 14743216, 17145710]
11. RIPK3 (Receptor-interacting serine/threonine-protein kinase 3) acts on GNB2 [PhosphoPoint, SPIKE; PMID 14743216, 17145710]
12. SMO (Protein smoothened) activates GNB2 [SIGNOR; PMID 16885213, 23074268]
13. ADORA1 (Adenosine receptor A1) activates GNB2 [CA1; PMID 6162091]
14. ADORA2A (Adenosine receptor A2a) activates GNB2 [CA1; PMID 8995267]
15. ADRA1A (Alpha-1A adrenergic receptor) activates GNB2 [CA1; PMID 1334487]
16. ADRA2A (Alpha-2A adrenergic receptor) activates GNB2 [CA1; PMID 1849000]
17. ADRB2 (Beta-2 adrenergic receptor) activates GNB2 [CA1; PMID 6149763]
18. CHRM4 (Muscarinic acetylcholine receptor M4) activates GNB2 [CA1; PMID 7916637]
19. CNR2 (Cannabinoid receptor 2) activates GNB2 [CA1; PMID 15082510]
20. DNAJC5 (DnaJ homolog subfamily C member 5) activates GNB2 [CA1; PMID 11086994]
21. DRD1 (Dopamine receptor D1) activates GNB2 [CA1; PMID 1832710]
22. DRD2 (Dopamine receptor D2) activates GNB2 [CA1; PMID 12869650]
23. DRD3 (Dopamine receptor D3) activates GNB2 [CA1; PMID 15102843]
24. GABBR1 (Gamma-aminobutyric acid type B receptor subunit 1) activates GNB2 [CA1; PMID 11416164]
25. HTR1A (5-hydroxytryptamine receptor 1A) activates GNB2 [CA1; PMID 2941565]
26. HTR2A (5-hydroxytryptamine receptor 2A) activates GNB2 [CA1; PMID 6483122]
27. HTR4 (5-hydroxytryptamine receptor 4) activates GNB2 [CA1; PMID 2314390]
28. OPRD1 (Delta-type opioid receptor) activates GNB2 [CA1; PMID 15082510]
29. OPRK1 (Kappa-type opioid receptor) activates GNB2 [CA1; PMID 15082510]
30. OPRL1 (Nociceptin receptor) activates GNB2 [CA1; PMID 15082510]
31. OPRM1 (Mu-type opioid receptor) activates GNB2 [CA1; PMID 15082510]
32. RAF1 (RAF proto-oncogene serine/threonine-protein kinase) acts on GNB2 [BioGRID, HPRD, PhosphoPoint; PMID 7782277]
33. SSTR1 (Somatostatin receptor type 1) activates GNB2 [CA1; PMID 8145728]
34. SSTR2 (Somatostatin receptor type 2) activates GNB2 [CA1; PMID 1374909]
35. TGFBR1 (TGF-beta receptor type-1) acts on GNB2 [HPRD, PhosphoPoint; PMID 15761153]
36. Binding partners, no direction known: ATXN10 [HPRD, Lit-BM-17; PMID 16498633]; CAPNS1 [HPRD, SPIKE; PMID 16169070]; CFTR [HINT, IntAct; PMID 29924966, 35156780]; GNAI3 [HINT, Lit-BM-17; PMID 16371464, 33961781, 26186194]; GNAT1 [Cui2007, Wang]; GNG10 [HINT, HPRD; PMID 33961781, 7665596]; GNG2 [BioGRID, HINT; PMID 28219978, 16301321, 33961781]; GNG3 [HPRD, Lit-BM-17; PMID 8636150, 19168127, 19376773]; GNG4 [HINT, HPRD, Lit-BM-17; PMID 16884933, 7665596, 8636150, 19168127, 19376773]; GNG5 [HINT, HPRD, Lit-BM-17; PMID 33961781, 8636150, 19168127, 19376773]; GNG7 [HINT, HPRD, Lit-BM-17; PMID 8308009, 8636150, 19168127, 19376773]; GNGT1 [HINT, HPRD; PMID 33961781, 8636150]

Intercellular roles and location: ecm, extracellular, intracellular, plasma membrane
NetPath pathways: Corticotropin-releasing hormone (CRH)